Saccharomyces cerevisiae S288C: enzymatic reactions outside pathways, EC 1.16

Source: YeastPathways

Reactions:
- 2 Cu2+ + NADPH => 2 Cu+ + NADP+ + H+ (EC 1.16.1.9; RXN3O-9888)
   enzyme: cupric reductase, encoded by FRE1 (YLR214W), FRE2 (YKL220C)
- 2 ferric (2,3-dihydroxybenzoylserine)3 + NADPH + 11 H+ => 2 Fe2+ + 2 (2,3-dihydroxybenzoylserine)3 + NADP+ (EC 1.16.1.9; RXN0-6941)
   enzyme: putative ferric-chelate reductase, encoded by FRE5 (YOR384W), FRE7 (YOL152W), FRE6 (YLL051C)
   enzyme: ferric-chelate reductase, encoded by FRE4 (YNR060W)
   enzyme: ferric reductase, encoded by FRE3 (YOR381W)
- 4 Fe2+ + 4 H+ + oxygen => 4 Fe3+ + 2 H2O (EC 1.16.3.1; RXN0-1483)
   enzyme: ferroxidase, encoded by FET3 (YMR058W), FET5 (YFL041W)
- 2 siderophore-bound Fe(III) + NADH => 2 siderophore-bound Fe(II) + NAD+ + H+ (EC 1.16.1.7; FERRIC-CHELATE-REDUCTASE-RXN)
   enzyme: putative ferric-chelate reductase, encoded by FRE8 (YLR047C), FRE6 (YLL051C)
   enzyme: Ferric REductase, encoded by FRE7 (YOL152W), FRE5 (YOR384W), FRE4 (YNR060W)
   enzyme: ferric reductase, encoded by FRE3 (YOR381W)
- 2 siderophore-bound Fe(III) + NADPH + H+ => 2 Fe2+ + 2 siderophore + NADP+ (EC 1.16.1.9; RXN0-6555)
   enzyme: putative ferric-chelate reductase, encoded by FRE5 (YOR384W), FRE7 (YOL152W), FRE6 (YLL051C)
   enzyme: ferric-chelate reductase, encoded by FRE4 (YNR060W)
   enzyme: ferric reductase, encoded by FRE2 (YKL220C), FRE1 (YLR214W), FRE3 (YOR381W)
